VEGF: pathway-derived functional interactions
Reactome functional interaction network. Organism: Homo sapiens.

VEGF acts on [activation] BCAR1, GRB2, JAK2, PIK3CA, PIK3R1, SHC1.
VEGF is functionally linked, without direction, to [same complex, shared input] FLT4, KDR, VEGFR1.